Pathway figure: Hinokitiol Exhibits Antitumor Properties through Induction of ROS-Mediated Apoptosis and p53-Driven Cell-Cycle Arrest in Endometrial Cancer Cell Lines (Ishikawa, HEC-1A, KLE)
Paper: Hinokitiol Exhibits Antitumor Properties through Induction of ROS-Mediated Apoptosis and p53-Driven Cell-Cycle Arrest in Endometrial Cancer Cell Lines (Ishikawa, HEC-1A, KLE). Hsin-Yuan Chen, et al. Int J Mol Sci. 2021 Aug;22(15):8268. PMC8348875, F8
Text mining of the figure suggests these Homo sapiens genes: BAX, CCND1, CDK4

Caption: A schematic representation of the hypothetical mechanisms of the role of hinokitiol in suppressing endometrial cancer. The upward arrow represents “enhancement”; the downward arrow represents “inhibition”; the dashed arrow represents “the possible pathway induced by hinokitiol”; The unfilled arrow represents the “direction of the mechanism”.
